Citric Acid as a Potential Prostate Cancer Biomarker Determined in Various Biological Samples
Citric Acid as a Potential Prostate Cancer Biomarker Determined in Various Biological Samples. Magdalena Buszewska-Forajta, et al. Metabolites. 2022 Mar;12(3):268. PMC8952317, F1

The scheme of the regulated CA pathway (Adapted from []).
